MNXR155696: reaction in the MetaNetX namespace

Reaction: (2E)-dodec-2-enoyl-coa + NADH = dodecanoyl-CoA + NAD(+)
Not balanced or not checked.
Compounds:
- (2E)-dodec-2-enoyl-coa (MNXM1092905; biggM:dodec22encoa)
- NADH (MNXM10; chebi:57945), C21H27N7O14P2, charge -2, SMILES NC(=O)C1=CN([C@@H]2O[C@H](COP(=O)([O-])OP(=O)([O-])OC[C@H]3O[C@@H](N4C=NC5=C4N=CN=C5N)[C@H](O)[C@@H]3O)[C@@H](O)[C@H]2O)C=CC1
- dodecanoyl-CoA (MNXM1092909; chebi:57375), C33H54N7O17P3S, charge -4, SMILES CCCCCCCCCCCC(=O)SCCNC(=O)CCNC(=O)[C@H](O)C(C)(C)COP(=O)([O-])OP(=O)([O-])OC[C@H]1O[C@@H](N2C=NC3=C2N=CN=C3N)[C@H](O)[C@@H]1OP(=O)([O-])[O-]
- NAD(+) (MNXM8; chebi:57540), C21H26N7O14P2, charge -1, SMILES NC(=O)C1=CC=C[N+]([C@@H]2O[C@H](COP(=O)([O-])OP(=O)([O-])OC[C@H]3O[C@@H](N4C=NC5=C4N=CN=C5N)[C@H](O)[C@@H]3O)[C@@H](O)[C@H]2O)=C1

The same reaction in each source database:
- BiGG DDDR: H+ + Nicotinamide adenine dinucleotide - reduced + (2E)-dodec-2-enoyl-coa = Nicotinamide adenine dinucleotide + Dodecanoyl-CoA
